Curated chemical-gene interactions, Comparative Toxicogenomics Database
Organism: Macrophthalmus japonicus

The compound affects the expression of mRNA:
- MAPK14 (PMID 32825142)

The compound results in increased expression of mRNA:
- TRYP (PMID 30682408)

Effects on cell and tissue processes:
- the compound results in decreased tyrosinase activity, in Gills (PMID 30682408)
- the compound results in increased tyrosinase activity, in Hepatopancreas (PMID 30682408)

Compound: Diethylhexyl Phthalate (MeSH D004051)
